ADD1 mutaton
KEGG variant 118v1, Homo sapiens
Type: Loss of function
Gene: ADD1  alpha-adducin isoform a

[Variations]
mutations; OmimVar: 102680

[Networks]
Cytoskeleton in neurons (nt06541)

[Diseases]
High blood pressure (H01633)

[References]
Manunta P et al. Adducin polymorphism affects renal proximal tubule reabsorption in hypertension. Hypertension 33:694-7 (1999) doi:10.1161/01.hyp.33.2.694
Qi C et al. Variants in ADD1 cause intellectual disability, corpus callosum dysgenesis, and ventriculomegaly in humans. Genet Med 24:319-331 (2022) doi:10.1016/j.gim.2021.09.014
